Enzyme: glucosyl-3-phosphoglycerate phosphatase
EC 3.1.3.85
Class: Hydrolases > Acting on ester bonds > Phosphoric-monoester hydrolases
Systematic name: alpha-D-glucosyl-3-phospho-D-glycerate phosphohydrolase
Also called: GpgP protein

Reaction
* 2-O-(alpha-D-glucopyranosyl)-3-phospho-D-glycerate + H2O = 2-O-(alpha-D-glucopyranosyl)-D-glycerate + phosphate

Reactions in KEGG
* 2-O-(alpha-D-Glucopyranosyl)-3-phospho-D-glycerate + H2O <=> 2-O-(alpha-D-Glucopyranosyl)-D-glycerate + Orthophosphate (R09664)

Substrates
* 2-O-(alpha-D-glucopyranosyl)-3-phospho-D-glycerate; H2O

Products
* 2-O-(alpha-D-glucopyranosyl)-D-glycerate; phosphate

Comment
* The enzyme is involved in biosynthesis of 2-O-(alpha-D-glucopyranosyl)-D-glycerate via the two-step pathway in which EC 2.4.1.266 (glucosyl-3-phosphoglycerate synthase) catalyses the conversion of GDP-glucose and 3-phospho-D-glycerate into 2-O-(alpha-D-glucopyranosyl)-3-phospho-D-glycerate, which is then converted to 2-O-(alpha-D-glucopyranosyl)-D-glycerate by glucosyl-3-phosphoglycerate phosphatase. In vivo the enzyme catalyses the dephosphorylation of 2-O-(alpha-D-mannopyranosyl)-3-phospho-D-glycerate with lower efficiency [1,2]. Divalent metal ions (Mg2+, Mn2+ or Co2+) stimulate activity [1,2].

Orthologs
* glucosyl-3-phosphoglycerate phosphatase (gpgP, K22306)

History
* EC 3.1.3.85 created 2011

References
* Costa J et al. Glucosylglycerate biosynthesis in the deepest lineage of the Bacteria: characterization of the thermophilic proteins GpgS and GpgP from Persephonella marina. J Bacteriol 189:1648-54 (2007) PMID:17189358
* Costa J et al. Characterization of the biosynthetic pathway of glucosylglycerate in the archaeon Methanococcoides burtonii. J Bacteriol 188:1022-30 (2006) PMID:16428406
* Mendes V et al. Mycobacterium tuberculosis Rv2419c, the missing glucosyl-3-phosphoglycerate phosphatase for the second step in methylglucose lipopolysaccharide biosynthesis. Sci Rep 1:177 (2011) PMID:22355692
